Increase, Oxidative Stress leads to Increased, LDL uptake
Key event relationship 3442, AOP-Wiki
Upstream event: Increase, Oxidative Stress
Downstream event: Increased, LDL uptake

Part of:
- Activation of reactive oxygen species leading the atherosclerosis (AOP 462)